Organism: Escherichia coli (strain K12 / DH10B)

Sub-pathway: GMP from guanine
Step 1 of 1: Xanthine-guanine phosphoribosyltransferase, gene gpt (ECDH10B_0220), UniProt B1XDY1, EC 2.4.2.-, 2.4.2.22
  guanine + 5-phospho-alpha-D-ribose 1-diphosphate => GMP + diphosphate [RHEA:25424]
  xanthine + 5-phospho-alpha-D-ribose 1-diphosphate => XMP + diphosphate [RHEA:10800]
  hypoxanthine + 5-phospho-alpha-D-ribose 1-diphosphate => IMP + diphosphate [RHEA:17973]
  Cofactors: Mg(2+)
  Location: Cell inner membrane; Peripheral membrane protein
  Function: Purine salvage pathway enzyme that catalyzes the transfer of the ribosyl-5-phosphate group from 5-phospho-alpha-D-ribose 1-diphosphate (PRPP) to the N9 position of the 6-oxopurines guanine and xanthine to form the corresponding ribonucleotides GMP (guanosine 5'-monophosphate) and XMP (xanthosine 5'-monophosphate), with the release of PPi. To a lesser extent, also acts on hypoxanthine.
  Evidence for the pathway: by sequence model

Pathway: GMP biosynthesis via salvage pathway (purine metabolism) in Escherichia coli (strain K12 / DH10B).
